pomiferin
Homo sapiens, Comparative Toxicogenomics Database, MeSH C474837

Pomiferin results in decreased expression of mRNA:
- AR, CYGB, EGF, ESR2, FBN1, IGF1, KL, MC1R, PGR, POMC, PPARG, PTGER1, RAD23A, SOD3, SRD5A2, TERT, TYRP1 (PMID 20706672)

Pomiferin results in increased expression of mRNA:
- ACLY, AQP1, AQP3, CD44, CDH1, COL1A1, MT-CO1, FGF1, GRN, HSPB1, KRT5, NOS3, PLOD3, RARA, TPT1, TXN (PMID 20706672)
